Pcdha1 (MGI:MGI:2150982)
GO-CAM causal activity model. Organism: Mus musculus.

Annotated activities:
- Pcdha1 has no recorded molecular function [no data found: GO_REF:0000015]
Other statements:
- Pcdha1 (located in endoplasmic reticulum) [direct assay: PMID 11401448]
- Pcdha1 (located in membrane) [direct assay: PMID 15347688]